UDP-4-amino-4-deoxy-L-arabinose--oxoglutarate aminotransferase (arnB, b2253, UniProt P77690); also called Polymyxin resistance protein pmrH, UDP-(beta-L-threo-pentapyranosyl-4''-ulose diphosphate) aminotransferase, UDP-Ara4O aminotransferase

Organism: Escherichia coli K-12 MG1655
EC: 2.6.1.87
General function: Involved in transaminase activity
Specific function: Catalyzes the conversion of UDP-4-keto-arabinose (UDP- Ara4O) to UDP-4-amino-4-deoxy-L-arabinose (UDP-L-Ara4N). The modified arabinose is attached to lipid A and is required for resistance to polymyxin and cationic antimicrobial peptides

Pathways:
Amino sugar and nucleotide sugar metabolism (ec00520)

Metabolites:
4-Amino-4-deoxy-L-arabinose; alpha-Ketoglutarate; L-Glutamate; Oxoglutaric acid; UDP-4-Keto-pyranose; UDP-beta-L-Threo-pentapyranos-4-ulose; UDP-β-L-threo-pentapyranos-4-ulose; Uridine 5''-diphospho-{beta}-4-deoxy-4-amino-L-arabinose

Gene Ontology:
Function: binding; catalytic activity; cofactor binding; pyridoxal phosphate binding

References:
PMID 9278503, PMID 12704196, PMID 16738553, PMID 9205837, PMID 17928292